Automatic matches of the figure's words to Homo sapiens gene names (unchecked): STAT3, CDH1, CTNNB1, CDH2

Caption: PQR309 sensitized NPC to gemcitabine by increasing caspase-dependent pathway apoptosis, blocking GSK-3β and STAT3/HSP60 signaling pathways, and inhibiting EMT. NPC Nasopharyngeal carcinoma; HSP60 Heat shock protein 60, EMT Epithelial-mesenchyme transition
Paper: PQR309, a dual PI3K/mTOR inhibitor, synergizes with gemcitabine by impairing the GSK-3β and STAT3/HSP60 signaling pathways to treat nasopharyngeal carcinoma. Jiaxin Cao, et al. Cell Death Dis. 2024 Mar;15(3). PMC10981756, F7
Pathway figure: Mechanism of the antineoplastic role of PQR309 and gemcitabine in nasopharyngeal carcinoma
